Relations of Homo sapiens 15(16)-EpODE in HumanCyc, through Pathway Commons
These relations were computed from reaction records, so a cited paper may support only one of the underlying steps.

15(16)-EpODE is used to produce 15,16-DiHODE.